# Mitochondrial signaling pathway
Organism: Homo sapiens
Source: CPAD, pathway

Members (8):
1. HGF, HMGN5, LDHA, NAA40, PCSK6, PHB1, PPARGC1A, STAT5B